A compound

## Properties
- Formula: C3H4Cl2F2O
- Exact mass: 163.9607
- Mol weight: 164.96

This compound is Methoxyflurane.
KEGG compound C07517

## Comment
- Same as: D00544

## Cross-references
- CAS: 76-38-0
- PubChem: 9720
- ChEBI: 6843
- J-GLOBAL: J2.405H
